# Probable fimbrial chaperone EcpE (ecpE, b0289, UniProt P77263)

Organism: Escherichia coli K-12 MG1655
General function: cell wall organization
Specific function: Part of the ecpRABCDE operon, which encodes the E.coli common pilus (ECP). ECP is found in both commensal and pathogenic strains and plays a dual role in early-stage biofilm development and host cell recognition (By similarity).

## Gene Ontology
Function: cell wall organization; outer membrane-bounded periplasmic space